Organism: Homo sapiens
Category: Metabolite Pathway / Metabolic

Description:
Phosphatidylcholines (PC) are a class of phospholipids that incorporate a phosphocholine headgroup into a diacylglycerol backbone. They are the most abundant phospholipid in eukaryotic cell membranes and has both structural and signalling roles. In eukaryotes, there exist two phosphatidylcholine biosynthesis pathways: the Kennedy pathway and the methylation pathway. The Kennedy pathway begins with the direct phosphorylation of free choline into phosphocholine followed by conversion into CDP-choline and subsequently phosphatidylcholine. It is the major synthesis route in animals. The methylation pathway involves the 3 successive methylations of phosphatidylethanolamine to form phosphatidylcholine. The first reaction of the Kennedy pathway involves the cytosol-localized enzyme choline/ethanolamine kinase catalyzing the conversion of choline into phosphocholine. Second, choline-phosphate cytidylyltransferase, localized to the endoplasmic reticulum membrane, catalyzes the conversion of phosphocholine to CDP-choline. Last, choline/ethanolaminephosphotransferase catalyzes phosphatidylcholine biosynthesis from CDP-choline. It requires either magnesium or manganese ions as cofactors. A parallel Kennedy pathway forms phosphatidylethanolamine from ethanolamine - the only difference being a different enzyme, ethanolamine-phosphate cytidylyltransferase, catalyzing the second step. Phosphatidylethanolamine is also synthesized from phosphatidylserine in the mitochondrial membrane by phosphatidylserine decarboxylase. Phosphatidylethanolamine funnels into the methylation pathway in which phosphatidylethanolamine N-methyltransferase (PEMT) then catalyzes three sequential N-methylation steps to convert phosphatidylethanolamine to phosphatidylcholine. PEMT uses S-adenosyl-L-methionine as a methyl donor.

Steps:
1. Ethanolamine + Adenosine triphosphate => Adenosine diphosphate + Hydrogen Ion + O-Phosphoethanolamine; catalyst: Choline kinase alpha (CHKA); EC 2.7.1.82
2. Cytidine triphosphate + O-Phosphoethanolamine => CDP-Ethanolamine + Pyrophosphate; catalyst: Ethanolamine-phosphate cytidylyltransferase (PCYT2); EC 2.7.7.14
3. CDP-Ethanolamine + DG(13D5/9M5/0:0) => Cytidine monophosphate + PE(13D5/9M5); catalyst: Choline/ethanolaminephosphotransferase 1 (CEPT1)
4. PE(13D5/9M5) + S-Adenosylmethionine => S-Adenosylhomocysteine + PE-NMe(13D5/9M5); catalyst: Phosphatidylethanolamine N-methyltransferase (PEMT)
5. PE-NMe(13D5/9M5) + S-Adenosylmethionine => S-Adenosylhomocysteine + PE-NMe2(13D5/9M5); catalyst: Phosphatidylethanolamine N-methyltransferase (PEMT); EC 2.1.1.71
6. S-Adenosylmethionine + PE-NMe2(13D5/9M5) => S-Adenosylhomocysteine + PC(13D5/9M5); catalyst: Phosphatidylethanolamine N-methyltransferase (PEMT); EC 2.1.1.71
7. Choline + Adenosine triphosphate => Adenosine diphosphate + Phosphorylcholine; catalyst: Choline kinase alpha (CHKA)
8. Cytidine triphosphate + Phosphorylcholine => CDP-Choline + Pyrophosphate; catalyst: Choline-phosphate cytidylyltransferase A (PCYT1A); EC 2.7.7.15
9. DG(13D5/9M5/0:0) + CDP-Choline => Cytidine monophosphate + PC(13D5/9M5) + Hydrogen Ion; catalyst: Choline/ethanolaminephosphotransferase 1 (CEPT1)
10. PS(13D5/9M5) => Carbon dioxide + PE(13D5/9M5); catalyst: Phosphatidylserine decarboxylase proenzyme (PISD)

Proteins:
Phosphatidylethanolamine N-methyltransferase (PEMT, Q9UBM1); Phosphatidylserine decarboxylase proenzyme (PISD, Q9UG56); Ethanolamine-phosphate cytidylyltransferase (PCYT2, Q99447); Choline/ethanolaminephosphotransferase 1 (CEPT1, Q9Y6K0); Choline kinase alpha (CHKA, P35790); Choline-phosphate cytidylyltransferase A (PCYT1A, P49585)

Metabolites:
Adenosine diphosphate; Adenosine triphosphate; CDP-Choline; CDP-Ethanolamine; Carbon dioxide; Choline; Cytidine monophosphate; Cytidine triphosphate; DG(13D5/9M5/0:0); Ethanolamine; Hydrogen Ion; O-Phosphoethanolamine; PC(13D5/9M5); PE(13D5/9M5); PE-NMe(13D5/9M5); PE-NMe2(13D5/9M5); PS(13D5/9M5); Phosphorylcholine; Pyrophosphate; S-Adenosylhomocysteine; S-Adenosylmethionine

References:
PMID 19915674, PMID 22791820, PMID 10893425, PMID 24387990, PMID 24387991, PMID 7918629, PMID 9083101, PMID 14702039

Pathway: Phosphatidylcholine Biosynthesis PC(13D5/9M5) (SMP0030267, PW031149)